# MICOS mitochondrial contact site and cristae organizing system complex
Organism: Homo sapiens
Complex Portal accession: CPX-6141
Also called: MINOS complex; MitOS complex

Required to maintain the folding of the mitochondrial inner membrane into cristae, crista junctions, inner membrane architecture, and the formation of contact sites to the outer mitochondrial membrane. Part of the mitochondrial intermembrane space bridging (MIB) super-complex.

Gene Ontology: mitochondrial inner membrane (GO:0005743); MICOS complex (GO:0061617); cristae formation (GO:0042407); mitochondrial crista junction (GO:0044284)

Components:
- IMMT (MICOS complex subunit MIC60, UniProt Q16891)
- MICOS10 (MICOS complex subunit MIC10, UniProt Q5TGZ0)
- MICOS13 (MICOS complex subunit MIC13, UniProt Q5XKP0)
- APOOL (MICOS complex subunit MIC27, UniProt Q6UXV4)
- CHCHD6 (MICOS complex subunit MIC25, UniProt Q9BRQ6)
- APOO (MICOS complex subunit MIC26, UniProt Q9BUR5)
- CHCHD3 (MICOS complex subunit MIC19, UniProt Q9NX63)

Disease: 3-methylglutaconic aciduria type 3 (Combined oxidative phosphorylation deficiency 37) [MONDO:0009787]: an autosomal recessive disorder due to mitochondrial dysfunction and characterized by hypotonia, failure to thrive, progressive neurodegeneration with neurologic deterioration after the first months of life, global developmental delay, as well as liver dysfunction. Some patients may have hypertrophic cardiomyopathy, loss of vision and hearing, and/or seizures. Death in first months or years of life is observed in most patients.
Reactome: R-HSA-8949606
Evidence: biological system reconstruction evidence based on inference from background scientific knowledge used in manual assertion (ECO:0005547)
References: PMID 30496485, PMID 31387448, PMID 25997101